Reaction: coenzyme M-coenzyme B heterodisulfide + dihydromethanophenazine = methanophenazine + coenzyme M + coenzyme B
Mass and charge balanced.
Compounds:
- coenzyme M-coenzyme B heterodisulfide (MNXM1145; chebi:58411), C13H22NO10PS3, charge -4, SMILES C[C@@H](OP(=O)([O-])[O-])[C@H](NC(=O)CCCCCCSSCCS(=O)(=O)[O-])C(=O)[O-]
- dihydromethanophenazine (MNXM2014; chebi:50375), C37H52N2O, charge 0, SMILES CC(C)=CCC/C(C)=C/CC/C(C)=C/CC/C(C)=C/CCC(C)CCOC1=CC2=C(C=C1)NC1=CC=CC=C1N2
- methanophenazine (MNXM1933; chebi:29118), C37H50N2O, charge 0, SMILES CC(C)=CCC/C(C)=C/CC/C(C)=C/CC/C(C)=C/CCC(C)CCOC1=CC2=NC3=CC=CC=C3N=C2C=C1
- coenzyme M (MNXM399; chebi:58319), C2H5O3S2, charge -1, SMILES O=S(=O)([O-])CCS
- coenzyme B (MNXM921; chebi:58596), C11H19NO7PS, charge -3, SMILES C[C@@H](OP(=O)([O-])[O-])[C@H](NC(=O)CCCCCCS)C(=O)[O-]

The same reaction in each source database:
- KEGG: Coenzyme M 7-mercaptoheptanoylthreonine-phosphate heterodisulfide + Dihydromethanophenazine <=> Coenzyme B + Coenzyme M + Methanophenazine
- MetaCyc: coenzyme B + coenzyme M + methanophenazine <= CoB-CoM heterodisulfide + dihydromethanophenazine
- Rhea: methanophenazine + coenzyme B + coenzyme M = dihydromethanophenazine + coenzyme M-coenzyme B heterodisulfide
- ModelSEED: CoM-S-S-CoB + Dihydromethanophenazine = CoM + HTP + Methanophenazine

Names: coenzyme B:coenzyme M:methanophenazine oxidoreductase; Coenzyme B:coenzyme M:methanophenazine oxidoreductase; CoB-CoM heterodisulfide reductase; R04540; heterodisulfide reductase; soluble heterodisulfide reductase; dihydromethanophenazine:CoB--CoM heterodisulfide reductase
EC numbers: 1.8.98.1 (dihydromethanophenazine:CoB--CoM heterodisulfide reductase)
Source identifiers: KEGG R04540, MetaCyc 1.8.98.1-RXN, Rhea 18085, ModelSEED rxn03126
MetaNetX MNXR108955
